il 4 signaling pathway
Signed pathway graph from BioCarta. Organism: Homo sapiens.
Genes (13): AKT1, FCER2, GRB2, HMGA1, IGHE, IL4, IL4R, IRS1, JAK1, JAK3, RPS6KB1, SHC1, STAT6

RPS6KB1 activates or gives rise to (+) HMGA1
STAT6 protease activates or gives rise to (+) STAT6/STAT6 (cleaved)
IL-4/IL-2R-gamma/IL-2R-alpha/JAK3/JAK1/IRS1/2 is a complex of IRS-1/2, IL-4/IL-2R-gamma/IL-4R-alpha/JAK3/JAK1
IL-4/IL-2R-gamma/IL-2R-alpha/JAK3/JAK1/IRS1/2 activates or gives rise to (+) SHC1; STAT6
STAT6/STAT6 is a complex of STAT6
STAT6/STAT6 activates or gives rise to (+) STAT6/STAT6; STAT6/STAT6 (cleaved)
STAT6/STAT6 (cleaved) activates transcription of (+) MHC class II; IGHE; IL4R; FCER2
SHC1 promotes (+) G1 phase of mitotic cell cycle (process)
IRS1/2/GRB2 is a complex of GRB2, IL-4/IL-2R-gamma/IL-2R-alpha/JAK3/JAK1/IRS1/2
IRS1/2/GRB2 activates or gives rise to (+) AKT1
IRS1/2/GRB2 promotes (+) cell proliferation (process)
AKT1 promotes (+) cell survival (process)
IL-4/IL-2R-gamma/IL-4R-alpha/JAK3/JAK1 is a complex of IL-2R-gamma/IL-4R-alpha/JAK3/JAK1, IL4, GRB2, IL-4/IL-2R-gamma/IL-2R-alpha/JAK3/JAK1/IRS1/2